Succimer
Rattus norvegicus, Comparative Toxicogenomics Database, MeSH D004113

Interactions in context:
- ABCC2 protein affects the reaction [Succimer binds to and results in increased secretion of [Mercuric Chloride binds to Cysteine]] (PMID 18511429)
- ABCC2 protein binds to and results in increased secretion of [Succimer binds to [Mercuric Chloride binds to Cysteine]] (PMID 18511429)
- ABCC2 protein results in increased transport of Succimer metabolite (PMID 17940195)
- Succimer inhibits the reaction [sodium arsenite results in decreased expression of AKT1 protein] (PMID 31163222)
- Succimer inhibits the reaction [arsenite results in decreased activity of ALAD protein] (PMID 15202869)
- Succimer inhibits the reaction [sodium arsenite results in decreased activity of ALAD protein] (PMID 17188940)
- Succimer inhibits the reaction [[sodium arsenite results in increased abundance of Arsenic] which results in increased expression of BAX mRNA] (PMID 32402895)
- Succimer inhibits the reaction [sodium arsenite results in increased expression of BAX mRNA] (PMID 31163222)
- Succimer inhibits the reaction [[sodium arsenite results in increased abundance of Arsenic] which results in decreased expression of BCL2 mRNA] (PMID 32402895)
- Succimer inhibits the reaction [sodium arsenite results in increased expression of CASP3 protein] (PMID 31163222)
- Succimer inhibits the reaction [sodium arsenite results in decreased activity of CAT protein] (PMID 15998567, 31163222)
- Succimer inhibits the reaction [[sodium arsenite results in increased abundance of Arsenic] which results in decreased activity of CAT protein] (PMID 32402895)
- Succimer promotes the reaction [Thioctic Acid inhibits the reaction [sodium arsenite results in decreased activity of CAT protein]] (PMID 15998567)
- Thioctic Acid promotes the reaction [Succimer inhibits the reaction [sodium arsenite results in decreased activity of CAT protein]] (PMID 15998567)
- Succimer inhibits the reaction [sodium arsenite results in decreased expression of ESR1 protein] (PMID 31163222)
- Succimer inhibits the reaction [[sodium arsenite results in increased abundance of Arsenic] which results in decreased expression of ESR1 protein] (PMID 32402895)
- Succimer inhibits the reaction [sodium arsenite results in decreased expression of FSHB protein] (PMID 31163222)
- Succimer inhibits the reaction [[sodium arsenite results in increased abundance of Arsenic] which results in increased activity of GPT protein] (PMID 32402895)
- Succimer inhibits the reaction [sodium arsenite results in increased secretion of IL6 protein] (PMID 31163222)
- Succimer inhibits the reaction [sodium arsenite results in decreased expression of LHB protein] (PMID 31163222)
- Succimer inhibits the reaction [sodium arsenite results in increased secretion of MT1 protein] (PMID 31163222)
- Succimer inhibits the reaction [[sodium arsenite results in increased abundance of Arsenic] which results in increased expression of NFKB1 mRNA] (PMID 32402895)
- Succimer inhibits the reaction [sodium arsenite results in increased expression of NFKB1 mRNA] (PMID 31163222)
- Succimer inhibits the reaction [sodium arsenite results in increased expression of PARP1 protein] (PMID 31163222)
- Succimer inhibits the reaction [[sodium arsenite results in increased abundance of Arsenic] which results in increased expression of TNF protein] (PMID 32402895)
- Succimer inhibits the reaction [sodium arsenite results in increased expression of TNF mRNA] (PMID 31163222)
- Succimer inhibits the reaction [sodium arsenite results in increased secretion of TNF protein] (PMID 31163222)
- Succimer inhibits the reaction [[sodium arsenite results in increased abundance of Arsenic] which results in increased expression of TP53 mRNA] (PMID 32402895)
- Succimer inhibits the reaction [sodium arsenite results in increased expression of TP53 mRNA] (PMID 31163222)
- Succimer inhibits the reaction [sodium arsenite results in increased phosphorylation of TP53 protein] (PMID 31163222)

Effects on cell and tissue processes:
- Succimer inhibits the reaction [Lead results in increased apoptotic process], in Hippocampus, Neurons (PMID 15336320)
- 8-(N,N-diethylamino)octyl-3,4,5-trimethoxybenzoate inhibits the reaction [Succimer results in increased calcium-mediated signaling], in Aorta, Muscle, Smooth, Vascular, Cells, Cultured (PMID 12754110)
- Succimer inhibits the reaction [AGT protein modified form results in increased calcium-mediated signaling], in Aorta, Muscle, Smooth, Vascular, Cells, Cultured (PMID 12754110)
- Succimer results in increased calcium-mediated signaling, in Aorta, Muscle, Smooth, Vascular, Cells, Cultured (PMID 12754110)
- Verapamil inhibits the reaction [Succimer results in increased calcium-mediated signaling], in Aorta, Muscle, Smooth, Vascular, Cells, Cultured (PMID 12754110)
- Succimer inhibits the reaction [[[sodium arsenite results in increased abundance of Arsenic] which affects cobalamin metabolic process] which results in decreased abundance of Vitamin B 12], in Serum (PMID 32402895)
- Succimer inhibits the reaction [[[sodium arsenite results in increased abundance of Arsenic] which affects creatinine metabolic process] which results in increased abundance of Creatine], in Serum (PMID 32402895)
- [Silymarin co-treated with Succimer] inhibits the reaction [lead acetate results in increased DNA catabolic process, endonucleolytic], in Lymphocytes (PMID 26078282)
- Succimer inhibits the reaction [lead acetate results in increased DNA catabolic process, endonucleolytic], in Lymphocytes (PMID 26078282)
- Succimer inhibits the reaction [sodium arsenite results in decreased estradiol 17-beta-dehydrogenase activity], in Ovary (PMID 31163222)
- [Succimer results in increased estrogen biosynthetic process] which results in increased abundance of Estradiol, in Serum (PMID 31163222)
- Succimer inhibits the reaction [sodium arsenite results in decreased female gonad development], in Ovary (PMID 31163222)
- Succimer inhibits the reaction [[[sodium arsenite results in increased abundance of Arsenic] which affects folic acid metabolic process] which results in decreased abundance of Folic Acid], in Serum (PMID 32402895)
- Succimer inhibits the reaction [sodium arsenite results in decreased glutathione peroxidase activity], in Ovary (PMID 31163222)
- Succimer inhibits the reaction [sodium arsenite results in decreased glutathione peroxidase activity], in Uterus (PMID 31163222)
- Succimer inhibits the reaction [[sodium arsenite results in increased abundance of Arsenic] which results in decreased glutathione peroxidase activity], in Uterus (PMID 32402895)
- Succimer inhibits the reaction [[sodium arsenite results in increased abundance of Arsenic] which results in decreased glutathione peroxidase activity], in Ovary (PMID 32402895)
- Succimer inhibits the reaction [[sodium arsenite results in increased homocysteine biosynthetic process] which results in increased abundance of Homocysteine], in Serum (PMID 31163222)
- Succimer inhibits the reaction [[sodium arsenite results in increased abundance of Arsenic] which results in increased lactate dehydrogenase activity], in Serum (PMID 32402895)
- Succimer inhibits the reaction [sodium arsenite results in increased lactate dehydrogenase activity], in Serum (PMID 31163222)
- Succimer inhibits the reaction [[sodium arsenite results in increased abundance of Arsenic] which results in increased L-aspartate:2-oxoglutarate aminotransferase activity], in Serum (PMID 32402895)
- Succimer inhibits the reaction [[[sodium arsenite results in increased abundance of Arsenic] which affects lipid catabolic process] which results in increased abundance of Malondialdehyde], in Uterus (PMID 32402895)
- Succimer inhibits the reaction [[[sodium arsenite results in increased abundance of Arsenic] which affects lipid catabolic process] which results in increased abundance of Malondialdehyde], in Ovary (PMID 32402895)
- Succimer inhibits the reaction [[sodium arsenite results in increased lipid catabolic process] which results in increased abundance of Malondialdehyde], in Ovary (PMID 31163222)
- Succimer inhibits the reaction [[sodium arsenite results in increased lipid catabolic process] which results in increased abundance of Malondialdehyde], in Uterus (PMID 31163222)
- Succimer inhibits the reaction [Lead results in increased response to oxidative stress], in Hippocampus, Neurons (PMID 15336320)
- Succimer inhibits the reaction [sodium arsenite results in decreased superoxide dismutase activity], in Ovary (PMID 31163222)
- Succimer inhibits the reaction [sodium arsenite results in decreased superoxide dismutase activity], in Uterus (PMID 31163222)
- Succimer inhibits the reaction [[sodium arsenite results in increased abundance of Arsenic] which results in decreased superoxide dismutase activity], in Uterus (PMID 32402895)
- Succimer inhibits the reaction [[sodium arsenite results in increased abundance of Arsenic] which results in decreased superoxide dismutase activity], in Ovary (PMID 32402895)
- Succimer inhibits the reaction [[sodium arsenite affects vitamin biosynthetic process] which results in decreased abundance of Folic Acid], in Serum (PMID 31163222)
- Succimer inhibits the reaction [[sodium arsenite affects vitamin biosynthetic process] which results in decreased abundance of Vitamin B 12], in Serum (PMID 31163222)
- Succimer promotes the reaction [[sodium arsenite affects vitamin biosynthetic process] which results in increased abundance of Ascorbic Acid], in Serum (PMID 31163222)
